Pathway: pentose phosphate pathway
Organism: Clostridium kluyveri (strain ATCC 8527 / DSM 555 / NBRC 12016 / NCIMB 10680 / K1)

Class: Carbohydrate degradation

Sub-pathway: D-glyceraldehyde 3-phosphate and beta-D-fructose 6-phosphate from D-ribose 5-phosphate and D-xylulose 5-phosphate (non-oxidative stage)
Step 2 of 3: Transaldolase, gene tal (CKL_0998), UniProt A5N6V9, EC 2.2.1.2
  D-sedoheptulose 7-phosphate + D-glyceraldehyde 3-phosphate = D-erythrose 4-phosphate + beta-D-fructose 6-phosphate [RHEA:17053]
  Location: Cytoplasm
  Evidence for the pathway: by sequence model
